Oliveira2022 - GSM Model of the Xylella fastidiosa’s_iMS508 (BioModels MODEL2205020002): Chloroalkane and chloroalkene degradation
Organism: Xylella fastidiosa
6 reactions and 1 gene.

1. 1,2-Dichloroethane+H2O=>2-Chloroethanol+Hydrochloricacid, EC 3.8.1.5
   1,2-Dichloroethane + H2O → Hydrochloric acid + 2-Chloroethanol  (periplasmic)
   Genes: B9J09_RS04845

2. cis-1,3-Dichloropropene+H2O=>cis-3-Chloro-2-propene-1-ol+Hydrochloricacid, EC 3.8.1.5
   H2O + cis-1,3-Dichloropropene → cis-3-Chloro-2-propene-1-ol + Hydrochloric acid  (periplasmic)
   Genes: B9J09_RS04845

3. trans-1,3-Dichloropropene+H2O=>trans-3-Chloro-2-propene-1-ol+Hydrochloricacid, EC 3.8.1.5
   trans-1,3-Dichloropropene + H2O → Hydrochloric acid + trans-3-Chloro-2-propene-1-ol  (cytoplasmic)
   Genes: B9J09_RS04845

4. cis-1,3-Dichloropropene+H2O=>cis-3-Chloro-2-propene-1-ol+Hydrochloricacid, EC 3.8.1.5
   cis-1,3-Dichloropropene + H2O → cis-3-Chloro-2-propene-1-ol + Hydrochloric acid  (cytoplasmic)
   Genes: B9J09_RS04845

5. 1,2-Dichloroethane+H2O=>2-Chloroethanol+Hydrochloricacid, EC 3.8.1.5
   1,2-Dichloroethane + H2O → 2-Chloroethanol + Hydrochloric acid  (cytoplasmic)
   Genes: B9J09_RS04845

6. trans-1,3-Dichloropropene+H2O=>trans-3-Chloro-2-propene-1-ol+Hydrochloricacid, EC 3.8.1.5
   H2O + trans-1,3-Dichloropropene → Hydrochloric acid + trans-3-Chloro-2-propene-1-ol  (periplasmic)
   Genes: B9J09_RS04845